A compound

[Reactions]
Cyclic alcohol + Quinone <=> this compound + Hydroquinone (R09742, EC 1.1.5.7)

This compound is Cyclic ketone.
KEGG compound C19862
